Candidate Homo sapiens genes, from OCR of the figure and alias matching: MSMO1, KCNH6, ERG

Caption: Ergosterol biosynthetic pathway in Candida tropicalis. Major sterol intermediates that accumulate in C. tropicalis strains with nonfunctional Erg11p are boxed. Broken arrows indicate multiple enzymatic steps; solid arrows indicate single enzymatic steps. The numbers in parentheses refer to the sterols described in .
Paper: Candida tropicalis Antifungal Cross-Resistance Is Related to Different Azole Target (Erg11p) Modifications. A. Forastiero, et al. Antimicrob Agents Chemother. 2013 Oct;57(10):4769-4781. PMC3811422, Fig 5
Pathway figure: Ergosterol biosynthetic pathway in Candida tropicalis
